Source: MetaCyc pathway diagram

Processes:
1. ATP + coenzyme A + propanoate => propanoyl-CoA + AMP + diphosphate
   catalysed by: AcsA; PrpE (needs or is activated by Mg2+) (inhibited by adenosine 5'-propyl phosphate); Acs; PrpE
2. an oxidized electron-transfer flavoprotein + propanoyl-CoA + H+ => a reduced electron-transfer flavoprotein + acryloyl-CoA
3. H2O + acryloyl-CoA => 3-hydroxypropanoyl-CoA
   catalysed by: 3-hydroxypropionyl-CoA dehydratase; Pcs
4. H2O + 3-hydroxypropanoyl-CoA => H+ + 3-hydroxypropanoate + coenzyme A
   catalysed by: 3-hydroxypropanonyl-CoA hydrolase [mitochondrion]
5. 3-hydroxypropanoate + NAD+ => 3-oxopropanoate + H+ + NADH
   catalysed by: DddA; 3-hydroxypropanonate dehydrogenase [mitochondrion]
6. 3-oxopropanoate + ala => pyruvate + β-alanine
   catalysed by: β-alanine aminotransferase [mitochondrion]; β-alanine transaminase (needs or is activated by PLP) (inhibited by p-chloromercuribenzoate)
7. H2O + a 5,10-methylenetetrahydrofolate + 3-methyl-2-oxobutanoate <=> a tetrahydrofolate + 2-dehydropantoate
   catalysed by: KPHMT [mitochondrion]; PanB (needs or is activated by Mg2+) (inhibited by val, tetrahydropteroyl mono-L-glutamate, isovalerate, (R)-pantothenate, formaldehyde, D-valine, 3-methyl-2-butanone, (R)-pantoate, pyruvate, coenzyme A); 3-methyl-2-oxobutanoate hydroxymethyltransferase
8. NADPH + H+ + 2-dehydropantoate => NADP+ + (R)-pantoate
   catalysed by: IlvC; PanG
9. (R)-pantoate + ATP + β-alanine => diphosphate + H+ + (R)-pantothenate + AMP
   catalysed by: PanC (needs or is activated by K+, Mg2+) (inhibited by 3,3-dimethyl-2-oxobutyric acid 5-(6-aminopurin-9-yl)-3,4-dihydroxytetrahydrofuran-2-ylmethyl ester); PtS; pantoate:β-alanine ligase (needs or is activated by palmitate) (inhibited by (R)-pantoate); pantoate β-alanine ligase
10. (R)-pantothenate + ATP => H+ + ADP + (R)-4'-phosphopantothenate
   catalysed by: pantothenate kinase; hPanK; hPanK4; hPanK3; pantothenate kinase 1; CoaA (needs or is activated by Mg2+) (inhibited by N5-Pan, N7-Pan, coenzyme A); hPANK2
11. ATP + cys + (R)-4'-phosphopantothenate => H+ + (R)-4'-phosphopantothenoyl-L-cysteine + diphosphate + AMP
   catalysed by: phosphopantothenate-cysteine ligase; phosphopantothenate--cysteine ligase (ATP); At1g12350
12. (R)-4'-phosphopantothenoyl-L-cysteine + H+ => 4'-phosphopantetheine + CO2
   catalysed by: CoaC; phosphopantothenoylcysteine decarboxylase; phosphopantothenoylcysteine decarboxylase (phosphopantothenoylcysteine decarboxylase subunit, phosphopantothenoylcysteine decarboxylase subunit, phosphopantothenoylcysteine decarboxylase subunit); Dfp
13. ATP + 4'-phosphopantetheine + H+ => 3'-dephospho-CoA + diphosphate
   catalysed by: DPCK; pantetheine-phosphate adenylyltransferase; CoaD (needs or is activated by Mg2+) (inhibited by coenzyme A); 4'-phosphopantetheine adenylyltransferase
14. ATP + 3'-dephospho-CoA => H+ + ADP + coenzyme A
   catalysed by: CoaE; DPCK; dephospho-CoA kinase

Pathway name: superpathway of coenzyme A biosynthesis II (plants)

Identifier: PWY-4221
